SynGO synapse annotation of Map2k1
Organism: Rattus norvegicus
Type: Gene Ontology causal activity model
Rationale: Authors used MAPKK antisera and detected MAPKK immunoreactivity in PSD fractions prepared from rat cerebral cortex, hippocampus and cerebellum. MAPKK is also present in all analyzed fractions (soluble, synaptosome and synaptic plasma membrane). However, MAPKK immunoreactivity increased following synaptogenesis (3 weeks after birth) in the synaptosomal and PSD fraction which suggests that MAPKK functions in the synapse.. Experimental description: From M&M: - Subcellular fractions were obtained from Wistar rats. - Literal: "Anti-MAPKK monoclonal antibody was produced as reported (Kosako et al., 1994)" Information found in Kosako et al., 1994: "We produced an anti-MAPKK antibody by immunizing mice with a bacterially expressed fusion protein between glutathione-S-transferase (GST) and Xenopus MAPKK."
Gene products: Map2k1

Annotated activities:
1. activity of Map2k1 [cell fractionation, immunodetection assay, qualitative western immunoblotting: PMID 7478291]
   occurs in: postsynaptic density (part of neocortex) [PMID 7478291]

2. activity of Map2k1 [cell fractionation, immunodetection assay, qualitative western immunoblotting: PMID 7478291]
   occurs in: postsynaptic density (part of cerebellum) [PMID 7478291]

3. activity of Map2k1 [cell fractionation, immunodetection assay, qualitative western immunoblotting: PMID 7478291]
   occurs in: postsynaptic density (part of hippocampal formation) [PMID 7478291]